EC 2.7.1.69: protein-Npi-phosphohistidine-sugar phosphotransferase (BRENDA)
Class: Transferases > Transferring phosphorus-containing groups > Phosphotransferases with an alcohol group as acceptor
transferred, now covered by EC 2.7.1.191 protein-Npi-phosphohistidine-D-mannose phosphotransferase, EC 2.7.1.192 protein-Npi-phosphohistidine-N-acetylmuramate phosphotransferase, EC 2.7.1.193 protein-Npi-phosphohistidine-N-acetyl-D-glucosamine phosphotransferase, EC 2.7.1.194 protein-Npi-phosphohistidine-L-ascorbate phosphotransferase, EC 2.7.1.195 protein-Npi-phosphohistidine-2-O-alpha-mannosyl-D-glycerate phosphotransferase, EC 2.7.1.196 protein-Npi-phosphohistidine-N,N'-diacetylchitobiose phosphotransferase, EC 2.7.1.197 protein-Npi-phosphohistidine-D-mannitol phosphotransferase, EC 2.7.1.198 protein-Npi-phosphohistidine-D-sorbitol phosphotransferase, EC 2.7.1.199 protein-Npi-phosphohistidine-D-glucose phosphotransferase, EC 2.7.1.200 protein-Npi-phosphohistidine-galactitol phosphotransferase, EC 2.7.1.201 protein-Npi-phosphohistidine-trehalose phosphotransferase, EC 2.7.1.202 protein-Npi-phosphohistidine-D-fructose phosphotransferase, EC 2.7.1.203 protein-Npi-phosphohistidine-D-glucosaminate phosphotransferase, EC 2.7.1.204 protein-Npi-phosphohistidine-D-galactose phosphotransferase, EC 2.7.1.205 protein-Npi-phosphohistidine-D-cellobiose phosphotransferase, EC 2.7.1.206 protein-Npi-phosphohistidine-L-sorbose phosphotransferase, EC 2.7.1.207 protein-Npi-phosphohistidine-lactose phosphotransferase and EC 2.7.1.208 protein-Npi-phosphohistidine-maltose phosphotransferase.

Gabor, E.; Goehler, A.K.; Kosfeld, A.; Staab, A.; Kremling, A.; Jahreis, K. The phosphoenolpyruvate-dependent glucose-phosphotransferase system from Escherichia coli K-12 as the center of a network regulating carbohydrate flux in the cell (2011), Eur. J. Cell Biol., 90, 711-720.
Organisms: Escherichia coli
Function: metabolism (correlation between the activity of the EIICBGlc and the phosphorylation level of the EIIAGlc); physiological function (the phosphoenolpyruvate-dependent-carbohydrate:phosphotransferase systems (PTSs) of enteric bacteria constitute a complex transport and sensory system. Such a PTS usually consists of two cytoplasmic energy-coupling proteins, Enzyme I (EI) and HPr, and one of more than 20 different carbohydrate-specific membrane proteins named Enzyme II (EII), which catalyze the uptake and concomitant phosphorylation of numerous carbohydrates. All phosphotransfer reactions between PEP and the EIIB domains of any carbohydrate-specific EII are reversible, only the final step, i.e., the transfer of the high-energy phosphate group to the substrate, is virtually irreversible. The glucose-PTS uses a PTS-typical phosphorylation cascade to transport and phosphorylate glucose, very complex regulation of the ptsG gene and the PTS system, detailed overview)